MNXR144590: S-aminomethyldihydrolipoylprotein:(6S)-tetrahydrofolate aminomethyltransferase (ammonia-forming)

Reaction: (6R)-5,10-methylene-5,6,7,8-tetrahydrofolate + NH4(+) + Dihydrolipolprotein = (6S)-5,6,7,8-tetrahydrofolate + S Aminomethyldihydrolipoylprotein
Not balanced or not checked.
Compounds:
- (6R)-5,10-methylene-5,6,7,8-tetrahydrofolate (MNXM1102150; chebi:15636), C20H21N7O6, charge -2, SMILES NC1=NC2=C(C(=O)N1)N1CN(C3=CC=C(C(=O)N[C@@H](CCC(=O)[O-])C(=O)[O-])C=C3)C[C@H]1CN2
- NH4(+) (MNXM729302; chebi:28938), H4N, charge 1, SMILES [H][N+]([H])([H])[H]
- Dihydrolipolprotein (MNXM731218; seedM:cpd12225), C8H16NOS2*, charge 0, SMILES [*]NC(=O)CCCCC(S)CCS
- (6S)-5,6,7,8-tetrahydrofolate (MNXM1103936; chebi:57453), C19H21N7O6, charge -2, SMILES NC1=NC2=C(N[C@@H](CNC3=CC=C(C(=O)N[C@@H](CCC(=O)[O-])C(=O)[O-])C=C3)CN2)C(=O)N1
- S Aminomethyldihydrolipoylprotein (MNXM740461; biggM:alpro), C9H19N2OS2*, charge 0, SMILES [*]NC(=O)CCCCC(S)CCSCN
EC numbers: 2.1.2.10 (aminomethyltransferase)

The same reaction in each source database:
- ModelSEED rxn06600 (S-aminomethyldihydrolipoylprotein:(6S)-tetrahydrofolate aminomethyltransferase (ammonia-forming); R04125; S-aminomethyldihydrolipoylprotein:(6S)-tetrahydrofolate; aminomethyltransferase (ammonia-forming); glycine cleavage complex; glycine-cleavage complex (lipoylprotein) irreversible): Tetrahydrofolate + S-Aminomethyldihydrolipoylprotein = NH3 + 5-10-Methylenetetrahydrofolate + Dihydrolipolprotein
- ModelSEED rxn30312 (S-aminomethyldihydrolipoylprotein:(6S)-tetrahydrofolate; GCCb; S-aminomethyldihydrolipoylprotein:(6S)-tetrahydrofolate aminomethyltransferase (ammonia-forming); aminomethyltransferase (ammonia-forming); glycine cleavage complex; glycine-cleavage complex (lipoylprotein) irreversible): Tetrahydrofolate + S-Aminomethyldihydrolipoylprotein = NH3 + 5-10-Methylenetetrahydrofolate + Dihydrolipolprotein
- ModelSEED rxn30385 (glycine-cleavage complex (lipoylprotein) irreversible, mitochondrial; GCCbim; S-aminomethyldihydrolipoylprotein:(6S)-tetrahydrofolate; S-aminomethyldihydrolipoylprotein:(6S)-tetrahydrofolate aminomethyltransferase (ammonia-forming); aminomethyltransferase (ammonia-forming); glycine cleavage complex; glycine-cleavage complex (lipoylprotein) irreversible): Tetrahydrofolate + S-Aminomethyldihydrolipoylprotein = NH3 + 5-10-Methylenetetrahydrofolate + Dihydrolipolprotein
